# mmu-miR-181c-3p

Organism: Mus musculus
Source: miRTarBase
Content: experimentally tested microRNA to target interactions; genes are those of the organism named

Repressed targets with strong evidence (1):
- Foxo1 (forkhead box O1): Luciferase reporter assay, qRT-PCR, Western blot; PMID 28223216
